L-serine degradation

Organism: Saccharomyces cerevisiae S288C
Source: YeastPathways SGD 22.5

Reactions in order:
1. L-serine => 2-aminoprop-2-enoate + H2O (RXN-15125)
   enzyme: L-serine deaminase, encoded by CHA1 (YCL064C)
2. 2-aminoprop-2-enoate => 2-iminopropanoate (RXN-15124; spontaneous)
   part of the overall reaction L-serine => pyruvate + ammonium
   enzyme: L-serine/L-threonine ammonia-lyase, encoded by CHA1 (YCL064C)
3. 2-iminopropanoate + H2O => pyruvate + ammonium (EC 3.5.99.10; RXN-15127; spontaneous)
   part of the overall reaction L-serine => pyruvate + ammonium
   enzyme: L-serine/L-threonine ammonia-lyase, encoded by CHA1 (YCL064C)

Genes (1): CHA1

Identifier: SERDEG-PWY
Pathway class: L-serine Degradation
References: PMID 1628804
